Organism: Yersinia pestis KIM
Source: RegPrecise 3
Regulator type: Transcription factor
Regulation mode: repressor
Size: 3 genes in 3 operons
Method: comparative genomics reconstruction; positions are relative to the first gene's start codon

Regulated operons:
- gntK. Sites: ATTTGTTACCGGTATCATGA at -91 (score 5.6); TCATGATACCGGTAACATGG at -77 (score 5.5). Genes: gntK (y3876): Thermoresistant gluconokinase (EC 2.7.1.12).
- gntT. Sites: CCATGTTACCGGTATCATGA at -159 (score 6); TCATGATACCGGTAACAAAT at -145 (score 5.1). Genes: gntT (y3875): High-affinity H+/gluconate symporter.
- sdxX. Site: TCACGTTACCGGTAACATGT at -237 (score 5.7). Genes: sdxX (y1651): putative 2-ketogluconate dehydrogenase.

Regulon: GntR regulon
Biological process: Gluconate utilization
Effector: Gluconate
Regulator family: LacI
Regulator locus tag: y3873
Regulog: GntR - Enterobacteriales
